Caption: Fig. 9. Cell death regulation by baculovirus apoptotic suppressors. Top: general pathway. Baculovirus IAP (vIAP) and caspase inhibitors P49 and P35 prevent signal-induced apoptosis at distinct steps relative to endogenous cellular IAP (cIAP). A linear pathway is shown but converging paths are possible. Bottom: model for caspase activation in Spodoptera. Upon apoptotic signaling, prodeath effectors (Reaper, HID or GRIM homologs) trigger activation of initiator Sf-caspase-X by inhibition of Sf-IAP. Sf-caspase-X proteolytically activates downstream effector caspases, including Sf-caspase-1, by cleavage at the large– small subunit junction. Active effector caspases may amplify processing. Distinct steps are inhibited by P49 and P35. Op-IAP functions upstream by association with death effectors, Sf-caspase-X or both.
Paper: Baculovirus apoptotic suppressor P49 is a substrate inhibitor of initiator caspases resistant to P35 in vivo. Stephen J. Zoog, et al. EMBO J. 2002 Oct 1;21(19):5130-5140. PMC129042, F9
Pathway figure: Baculovirus apoptotic suppressor P49 is a substrate inhibitor of initiator caspases resistant to P35 in vivo
